MNXR203523: arginine amidinotransferase

Reaction: N-amidino-L-arginine (MNXM1411964) + L-ornithine (MNXM741175) = 2 L-arginine (MNXM739527)
Mass and charge balanced.
EC numbers: 2.1.4.5 (arginine amidinotransferase)

The same reaction in each source database:
- Rhea 82207: 2 L-arginine = N-amidino-L-arginine + L-ornithine
